BMP signaling in Drosophila (dorsolateral) ( BMP signaling in Drosophila )

Organism: Drosophila melanogaster
Source: INOH (Pathway Commons 12) MI0034974; GO: BMP signaling pathway (GO:0030509)

References, PMID: 18706811, 15797386, 16368928, 15916937

Steps in order:

Step 1. Binding
Inputs: Tkv:Punt {form 2} [integral component of plasma membrane] + Dpp dimer [extracellular]
Outputs: Dpp:Tkv:Punt [plasma membrane]
Where:
  Tkv:Punt {form 2} = complex of 2 Tkv, 2 Punt (put)
  Dpp dimer = complex of 2 Dpp
  Dpp:Tkv:Punt = complex of Dpp dimer, Tkv:Punt {form 2}
References, PMID: 18706811, 15797386
Leads to: step 2

Step 2. Phosphorylation
Inputs: 2 Tkv
Outputs: 2 Tkv_p {phosphorylated}
Takes place in: integral component of plasma membrane
Catalysed by: Punt (put)
References, PMID: 9502733, 16368928
Leads to: step 3

Step 3. Phosphorylation
Inputs: Mad
Outputs: Mad_p {phosphorylated}
Takes place in: cytosol
Catalysed by: Tkv_p {phosphorylated} [integral component of plasma membrane]
References, PMID: 18706811, 9502733, 16368928, 9693372, 10950309
Leads to: step 7

Step 4. Binding
Inputs: Scw dimer [extracellular] + Sax:Punt {form 1} [integral component of plasma membrane]
Outputs: Scw:Sax:Punt [plasma membrane]
Where:
  Scw dimer = complex of 2 Scw
  Sax:Punt {form 1} = complex of 2 Punt (put), 2 Sax
  Scw:Sax:Punt = complex of Scw dimer, Sax:Punt {form 1}
References, PMID: 18706811, 15797386
Leads to: step 5

Step 5. Phosphorylation
Inputs: 2 Sax
Outputs: 2 Sax_p {phosphorylated}
Takes place in: integral component of plasma membrane
Catalysed by: Punt (put)
References, PMID: 9502733, 16368928
Leads to: step 6

Step 6. Phosphorylation
Inputs: Mad
Outputs: Mad_p {phosphorylated}
Takes place in: cytosol
Catalysed by: Sax_p {phosphorylated} [integral component of plasma membrane]
References, PMID: 18706811, 9502733, 16368928, 10950309
Leads to: step 7

Step 7. Binding
Inputs: Medea + Mad_p {phosphorylated}
Outputs: Mad:Medea
Takes place in: cytosol
Where:
  Mad:Medea = complex of Mad_p {phosphorylated}, Medea
References, PMID: 18706811, 9502733, 16368928, 10950309
Leads to: step 8

Step 8. Translocation
Inputs: Mad:Medea [cytosol]
Outputs: Mad:Medea [nucleus]
References, PMID: 18706811, 9502733, 16368928
Leads to: step 9

Step 9. Binding
Inputs: Mad:Medea + p300/CBP + pnr gene
Outputs: Mad:Medea:p300/CBP:responsive element of pnr
Takes place in: nucleus
Where:
  p300/CBP: any of EP300, CREBBP, MAML3, SMARCA4, WT1, MAML1, MAML2
  pnr gene = complex of coding region of pnr (IMR_0003029) (DNA), responsive element of pnr (IGS_0000028) (DNA)
  Mad:Medea:p300/CBP:responsive element of pnr = complex of pnr gene, Mad:Medea, p300/CBP
References, PMID: 16368928
Leads to: step 10

Step 10. Transcription
Template: coding region of pnr (IMR_0003029) (DNA)
Product: mRNA of pnr (IGS_0000040)
Takes place in: nucleus
Regulated by: Mad:Medea
References, PMID: 18706811, 15797386, 16368928

Step 11. Binding
Inputs: Tsg + Dpp:Scw + Sog
Outputs: Dpp:Scw:Sog:Tsg
Takes place in: extracellular
Where:
  Dpp:Scw = complex of Scw, Dpp
  Dpp:Scw:Sog:Tsg = complex of Tsg, Sog, Dpp:Scw
References, PMID: 18706811, 15797386, 15916937
Leads to: step 12

Step 12. Cleavage
Inputs: Dpp:Scw:Sog:Tsg
Outputs: Tsg + Dpp:Scw
Takes place in: extracellular
Catalysed by: Tld
References, PMID: 15916937
Leads to: step 11

Genes (10): Mad, Med, dpp, put, sax, scw, sog, tkv, tld, tsg
Homo sapiens genes: CREBBP, EP300, IGS_0000028, IGS_0000040, IMR_0003029, MAML1, MAML2, MAML3, SMARCA4, WT1